Caption: Wood–Ljungdahl pathway with VFAs (i.e., acetate, butyrate, propionate, and valerate) and alcohols (i.e., ethanol and butanol) as end-products. CODH: carbon monoxide dehydrogenases; FDH: formate dehydrogenase; FTHFS: formyl-THF synthase; MTHFC: methenyl-THF cyclohydrolase; MTHFD: methylene-THF dehydrogenase; MTHFR: methylene-THF reductase; MET: trans-methylase
Paper: Guiding Microbial Crossroads: Syngas-Driven Valorisation of Anaerobic-Digestion Intermediates into Bio-Hydrogen and Volatile Fatty Acids. Alvaro dos Santos Neto, et al. Bioengineering (Basel). 2025 Aug;12(8). PMC12383186, F4
Pathway figure: Wood–Ljungdahl pathway with VFAs (i
